MNXR193696: reaction in the MetaNetX namespace

Reaction: PMF [side 1] + beta-L-Rha-(1->4)-alpha-D-GlcNAc-(1->P->6)-alpha-D-Glc-(1->2)-beta-D-Glc-(1->3)-alpha-D-GlcNAc-PP-Und [side 2] = PMF [side 2] + beta-L-Rha-(1->4)-alpha-D-GlcNAc-(1->P->6)-alpha-D-Glc-(1->2)-beta-D-Glc-(1->3)-alpha-D-GlcNAc-PP-Und [side 1]
Mass and charge balanced. Transport between compartments.
EC numbers: 7.5.99.a

The same reaction in each source database:
- MetaCyc RXN-22147: beta-L-Rha-(1->4)-alpha-D-GlcNAc-(1->P->6)-alpha-D-Glc-(1->2)-beta-D-Glc-(1->3)-alpha-D-GlcNAc-PP-Und [inside] + H+ [outside] => beta-L-Rha-(1->4)-alpha-D-GlcNAc-(1->P->6)-alpha-D-Glc-(1->2)-beta-D-Glc-(1->3)-alpha-D-GlcNAc-PP-Und [outside] + H+ [inside]
